The Shockwave-mediated Delivery of Paclitaxel Aggregates (SD-PA) Family (TC 1.D.234)

Transporter Classification Database family. Class 1: Channels/Pores; subclass 1.D: Non-Ribosomally Synthesized Channels.

The Shockwave-mediated Delivery of Paclitaxel Aggregates (SD-PA) Family Shock-assisted paclitaxel (PTX) transport across the blood-brain barrier (BBB) offers a promising treatment strategy for brain tumors. Based on a realistically complex human brain plasma membrane (PM) model, Mi et al. 2023 investigated the dynamic transmembrane behavior of a PTX cluster by shock induced bubble collapse, focusing on the effect of impulse (I), bubble diameter (D) and arrays. All three factors can control the transport depth (DeltaD(PM)) of PTX. For a fixed D, the DeltaD(PM) grows exponentially with I, DeltaD(PM) approximately exp (I), and eventually reaches a critical depth. But the depth, DeltaD(PM), can be adjusted linearly in a wider range of D. This mainly depends on the size of jets from bubble collapse. For bubble arrays, the bubbles in series can transport PTX deeper than a single bubble, while the parallel does the opposite. In addition, only PTX clusters in the range of jet action can be successfully transported. The absorption of PTX clusters was examined via recovery simulation. Not all PTX clusters across the membrane can be effectively absorbed by cells. The shallow PTX clusters are quickly attracted by the membrane and embedded into it. The critical depth at which PTX clusters can be effectively absorbed is about 20 nm. These molecular-level mechanisms and dynamic processes of PTX clusters crossing the PM may be helpful in optimizing the application of shock-induced bubble collapse for the delivery of PTX to tumor cells (Mi et al. 2023).